AXIN1-CTNNB1-GSK3B-PPP2R5A complex
Homo sapiens, CORUM

The incubation of the lysates with casein kinase I isoform epsilon decreases the association of PP2A C and A with the beta-catenin degradation complex. The authors describe as additional component of the complex "protein phosphatase PP2A C", that couldn't be identified.

Synonyms: Axin-PP2A A-PP2A C-GSK3-beta-beta-catenin complex
Functions: Wnt signaling pathway
Cell line: HEK293 cells
Purification: anti tag coimmunoprecipitation
Reference: PMID 11818547

Subunits (4):
- PPP2R5A (protein phosphatase 2 regulatory subunit B'alpha): Serine/threonine-protein phosphatase 2A 56 kDa regulatory subunit alpha isoform
- AXIN1 (axin 1): Axin-1
- GSK3B (glycogen synthase kinase 3 beta): Glycogen synthase kinase-3 beta
- CTNNB1 (catenin beta 1): Catenin beta-1
